# Budesonide and formoterol fumarate dihydrate
KEGG drug D09595
Also called: Symbicort (TN); Budeforu (TN)

Properties
Component: Budesonide, Formoterol fumarate

Efficacy
Antiasthmatic

Diseases
Asthma
Chronic obstructive pulmonary disease

Metabolism
Enzyme: CYP3A4, UGT

Interactions
Drug interaction

Class
Metabolizing enzyme substrate
DG01633  CYP3A/CYP3A4 substrate
DG02913  CYP3A4 substrate
DG02924  UGT substrate

Classification
Anatomical Therapeutic Chemical (ATC) classification > R RESPIRATORY SYSTEM > R03 DRUGS FOR OBSTRUCTIVE AIRWAY DISEASES > R03A ADRENERGICS, INHALANTS > R03AK Adrenergics in combination with corticosteroids or other drugs, excl. anticholinergics > R03AK07 Formoterol and budesonide
USP drug classification > Respiratory Tract/Pulmonary Agents > Bronchodilator Combinations > Budesonide/ Formoterol Fumarate Dihydrate
Therapeutic category of drugs in Japan > 2  Agents affecting individual organs > 22  Respiratory organ agents > 229  Miscellaneous > 2290  Miscellaneous
Drug groups > Metabolizing enzyme substrate > DG01633  CYP3A/CYP3A4 substrate > DG02913  CYP3A4 substrate
Drug groups > Metabolizing enzyme substrate > DG02924  UGT substrate
New drug approvals in Europe [br08329.html] > European public assessment reports (EPAR) authorised medicine
Drug metabolizing enzymes and transporters [br08309.html] > Drug metabolizing enzymes

Comment
Budesonide is primarily metabolized by CYP3A4.
Formoterol is primarily metabolized by UDP-glucuronosyltransferase (UGT).
Therapeutic category: 2290
ATC code: R03AK07
Product: D09595<JP/US>

Cross-references
PubChem: 124490335
